MNXR169005: RXN66-23.c.metaexp.NAD_NADH

Reaction: NADH + CO2 + 5alpha-cholest-8-en-3-one = 4alpha-carboxy-5alpha-cholest-8-ene-3beta-ol + NAD(+)
Mass and charge balanced.
Compounds:
- NADH (MNXM10; chebi:57945), C21H27N7O14P2, charge -2, SMILES NC(=O)C1=CN([C@@H]2O[C@H](COP(=O)([O-])OP(=O)([O-])OC[C@H]3O[C@@H](N4C=NC5=C4N=CN=C5N)[C@H](O)[C@@H]3O)[C@@H](O)[C@H]2O)C=CC1
- CO2 (MNXM13; chebi:16526), CO2, charge 0, SMILES O=C=O
- 5alpha-cholest-8-en-3-one (MNXM740536; chebi:87056), C27H44O, charge 0, SMILES CC(C)CCC[C@@H](C)[C@H]1CC[C@H]2C3=C(CC[C@]12C)[C@@]1(C)CCC(=O)C[C@@H]1CC3
- 4alpha-carboxy-5alpha-cholest-8-ene-3beta-ol (MNXM726071; chebi:87055), C28H45O3, charge -1, SMILES CC(C)CCC[C@@H](C)[C@H]1CC[C@H]2C3=C(CC[C@]12C)[C@@]1(C)CC[C@H](O)[C@@H](C(=O)[O-])[C@@H]1CC3
- NAD(+) (MNXM8; chebi:57540), C21H26N7O14P2, charge -1, SMILES NC(=O)C1=CC=C[N+]([C@@H]2O[C@H](COP(=O)([O-])OP(=O)([O-])OC[C@H]3O[C@@H](N4C=NC5=C4N=CN=C5N)[C@H](O)[C@@H]3O)[C@@H](O)[C@H]2O)=C1
EC numbers: 1.1.1.170 (3beta-hydroxysteroid-4alpha-carboxylate 3-dehydrogenase (decarboxylating))

The same reaction in each source database:
- Rhea 47172: 4alpha-carboxy-5alpha-cholest-8-ene-3beta-ol + NAD(+) = 5alpha-cholest-8-en-3-one + CO2 + NADH
- ModelSEED rxn37500 (RXN66-23.c.metaexp.NAD_NADH): NAD + 4alpha-carboxy-5alpha-cholesta-8-en-3beta-ol = NADH + CO2 + 5alpha-cholesta-8-en-3-one
